MNXR192163: UDP-N-acetyl-D-glucosamine:D-galactosyl-1,4-beta-D-glucosylceramide beta-1,3-acetylglucosaminyltransferase

Reaction: UDP + a beta-D-GlcNAc-(1->3)-beta-D-Gal-(1->4)-beta-D-Glc-(1<->1)-Cer(d18:1(4E)) = UDP-N-acetyl-alpha-D-glucosamine + Lactosylceramide
Not balanced or not checked.
EC numbers: 2.4.1.206 (lactosylceramide 1,3-N-acetyl-beta-D-glucosaminyltransferase)

The same reaction in each source database:
- KEGG R04493 (UDP-N-acetyl-D-glucosamine:D-galactosyl-1,4-beta-D-glucosylceramide beta-1,3-acetylglucosaminyltransferase): UDP-N-acetyl-alpha-D-glucosamine + Lactosylceramide <=> UDP + N-Acetyl-beta-D-glucosaminyl-(1->3)-beta-D-galactosyl-(1->4)-beta-D-glucosyl-(1<->1)-ceramide
